Pathway figure: Brain and Pituitary Transcriptome Analyses Reveal the Differential Regulation of Reproduction-Related LncRNAs and mRNAs in Cynoglossus semilaevis
Paper: Brain and Pituitary Transcriptome Analyses Reveal the Differential Regulation of Reproduction-Related LncRNAs and mRNAs in Cynoglossus semilaevis . Yani Dong, et al. Front Genet. 2021;12:802953. PMC8696122, F8
Candidate Homo sapiens genes, from OCR of the figure and alias matching: GNRHR, MMP2, LHB, FSHB, HBEGF, GRB2, EGFR

Caption: Schematic overview of the GnRH signaling pathway.
